OptFlux repository model iMH805_775: Alternate Carbon Metabolism
Organism: Saccharomyces cerevisiae
38 reactions.

1. 1,3-beta-glucan synthase (2), EC 2.4.1.34
   UDPglucose ⇌ 1,3-beta-D-Glucan + H+ + UDP  (cytoplasm)
   Evidence: PMID 7649185

2. 1,3-beta-glucan synthase (1319), EC 2.4.1.34
   UDPglucose ⇌ 1,3-beta-D-Glucan + H+ + UDP  (cytoplasm)
   Evidence: PMID 7649185

3. 1,6-beta-glucan synthase (3)
   UDPglucose ⇌ 1,6-beta-D-Glucan + H+ + UDP  (cytoplasm)
   Evidence: PMID 8321211

4. 1,6-beta-glucan synthase (1320)
   UDPglucose ⇌ 1,6-beta-D-Glucan + H+ + UDP  (cytoplasm)
   Evidence: PMID 8321211

5. Aminoacetone:oxygen oxidoreductase(deaminating)(flavin-containing) (65)
   Aminoacetone + H2O + O2 ⇌ Hydrogen peroxide + Methylglyoxal + Ammonium  (cytoplasm)
   Evidence: PMID 3086094

6. L-Lactaldehyde:NADP+ 1-oxidoreductase (818), EC 1.1.1.283
   H+ + Methylglyoxal + NADPH ⇌ L-Lactaldehyde + NADP+  (cytoplasm)
   Evidence: PMID 12722185

7. lactaldehyde dehydrogenase (820)
   H2O + L-Lactaldehyde + NAD+ ⇌ 2 H+ + L-Lactate + NADH  (cytoplasm)
   Evidence: PMID 3908097

8. L-Lactaldehyde:NADP+ 1-oxidoreductase (1575), EC 1.1.1.21
   H+ + Methylglyoxal + NADPH ⇌ L-Lactaldehyde + NADP+  (cytoplasm)
   Evidence: PMID 12722185

9. lactoylglutathione lyase (829), EC 4.4.1.5
   Reduced glutathione + Methylglyoxal ⇌ (R)-S-Lactoylglutathione  (cytoplasm)

10. hydroxyacylglutathione hydrolase (677), EC 3.1.2.6
   H2O + (R)-S-Lactoylglutathione ⇌ Reduced glutathione + H+ + D-Lactate  (cytoplasm)

11. (R)-Lactate:ferricytochrome-c 2-oxidoreductase (370), EC 1.1.2.4
   D-Lactate [cytoplasm] + 2 Ferricytochrome c [mitochondrion] ⇌ Pyruvate [cytoplasm] + 2 H+ [mitochondrion] + 2 Ferrocytochrome c [mitochondrion]

12. (R)-Lactate:ferricytochrome-c 2-oxidoreductase (1432), EC 1.1.2.4
   D-Lactate [cytoplasm] + 2 Ferricytochrome c [mitochondrion] ⇌ Pyruvate [cytoplasm] + 2 H+ [mitochondrion] + 2 Ferrocytochrome c [mitochondrion]

13. (R)-Lactate:ferricytochrome-c 2-oxidoreductase (1433), EC 1.1.2.4
   D-Lactate [cytoplasm] + 2 Ferricytochrome c [mitochondrion] ⇌ Pyruvate [cytoplasm] + 2 H+ [mitochondrion] + 2 Ferrocytochrome c [mitochondrion]

14. (R)-Lactate:ferricytochrome-c 2-oxidoreductase (1434), EC 1.1.2.4
   D-Lactate [cytoplasm] + 2 Ferricytochrome c [mitochondrion] ⇌ Pyruvate [cytoplasm] + 2 H+ [mitochondrion] + 2 Ferrocytochrome c [mitochondrion]

15. methylglyoxal synthase (875)
   Dihydroxyacetone phosphate ⇌ Methylglyoxal + Phosphate  (cytoplasm)

16. Acetaldehyde condensation (81), EC 4.1.1.1
   2 Acetaldehyde ⇌ (R)-Acetoin  (cytoplasm)
   Evidence: PMID 12902239

17. (R,R)-butanediol dehydrogenase (269), EC 1.1.1.4
   (R,R)-2,3-Butanediol + NAD+ ⇌ (R)-Acetoin + H+ + NADH  (cytoplasm)
   Evidence: PMID 10938079

18. Acetaldehyde condensation (1331), EC 4.1.1.1
   2 Acetaldehyde ⇌ (R)-Acetoin  (cytoplasm)
   Evidence: PMID 12902239

19. Acetaldehyde condensation (1332), EC 4.1.1.1
   2 Acetaldehyde ⇌ (R)-Acetoin  (cytoplasm)
   Evidence: PMID 12902239

20. D-arabinose 1-dehydrogenase (NAD) (216), EC 1.1.1.116
   D-Arabinose + NAD+ ⇌ D-Arabinono-1,4-lactone + H+ + NADH  (cytoplasm)
   Evidence: PMID 17097644

21. Endopolygalacturonase (extracellular) (456), EC 3.2.1.15
   H2O + Pectin ⇌ D-Galacturonate  (extracellular)
   Evidence: PMID 10028181

22. glucan 1,4-alpha-glucosidase, vacuole (639), EC 3.2.1.3
   glycogen + H2O ⇌ D-Glucose  (vacuole)
   Evidence: PMID 11486014

23. alpha,alpha-trehalase (vacuolar) (1253), EC 3.2.1.28
   H2O + Trehalose ⇌ 2 D-Glucose  (vacuole)

24. glycogen (starch) synthase (675), EC 2.4.1.11
   H2O + UDPglucose ⇌ (1,4-alpha-D-Glucosyl)n + H+ + UDP  (cytoplasm)
   Evidence: PMID 8900126

25. 1,4-alpha-glucan branching enzyme (619), EC 2.4.1.18
   (1,4-alpha-D-Glucosyl)n ⇌ glycogen + H2O  (cytoplasm)

26. glucan 1,4-alpha-glucosidase (638), EC 2.4.1.25
   glycogen + H2O ⇌ D-Glucose  (cytoplasm)
   Evidence: PMID 11094287

27. D-sorbitol reductase (1160), EC 1.1.1.21
   D-Glucose + H+ + NADPH ⇌ NADP+ + D-Sorbitol  (cytoplasm)

28. D-sorbitol dehydrogenase (D-fructose producing) (1158), EC 1.1.1.14
   NAD+ + D-Sorbitol ⇌ D-Fructose + H+ + NADH  (cytoplasm)

29. alpha,alpha-trehalase (1252), EC 3.2.1.28
   H2O + Trehalose ⇌ 2 D-Glucose  (cytoplasm)
   Evidence: PMID 8764988

30. glycogen phosphorylase (641), EC 2.4.1.1
   glycogen + Phosphate ⇌ D-Glucose 1-phosphate  (cytoplasm)

31. glycogen (starch) synthase (1528), EC 2.4.1.11
   H2O + UDPglucose ⇌ (1,4-alpha-D-Glucosyl)n + H+ + UDP  (cytoplasm)
   Evidence: PMID 8900126

32. glycogen (starch) synthase (1529), EC 2.4.1.11
   H2O + UDPglucose ⇌ (1,4-alpha-D-Glucosyl)n + H+ + UDP  (cytoplasm)
   Evidence: PMID 8900126

33. glycogen (starch) synthase (1530), EC 2.4.1.11
   H2O + UDPglucose ⇌ (1,4-alpha-D-Glucosyl)n + H+ + UDP  (cytoplasm)
   Evidence: PMID 8900126

34. hydroxyacylglutathione hydrolase, mitochondrial (678), EC 3.1.2.6
   H2O + (R)-S-Lactoylglutathione ⇌ Reduced glutathione + H+ + D-Lactate  (mitochondrion)

35. L-sorbitol dehydrogenase (L-sorbose-producing) (1159), EC 1.1.1.14
   NAD+ + L-Sorbitol ⇌ H+ + NADH + L-Sorbose  (cytoplasm)

36. sucrose hydrolyzing enxyme, extracellular (1203), EC 3.2.1.26
   H2O + Sucrose ⇌ D-Fructose + D-Glucose  (extracellular)

37. alpha,alpha-trehalose-phosphate synthase (UDP-forming) (1251), EC 2.4.1.15
   D-Glucose 6-phosphate + UDPglucose ⇌ H+ + alpha,alpha'-Trehalose 6-phosphate + UDP  (cytoplasm)
   Evidence: PMID 8444170

38. trehalose-phosphatase (1250), EC 3.1.3.12
   H2O + alpha,alpha'-Trehalose 6-phosphate ⇌ Phosphate + Trehalose  (cytoplasm)
   Evidence: PMID 8444170